Chorismate biosynthesis in Anoxybacillus flavithermus (strain DSM 21510 / WK1)

Class: Metabolic intermediate biosynthesis

Sub-pathway: chorismate from D-erythrose 4-phosphate and phosphoenolpyruvate
Step 3 of 7: 3-dehydroquinate dehydratase, gene aroQ (Aflv_0928), UniProt B7GHE3, EC 4.2.1.10
  3-dehydroquinate = 3-dehydroshikimate + H2O [RHEA:21096]
  Function: Catalyzes a trans-dehydration via an enolate intermediate.
  Evidence for the pathway: by sequence model
